L-cysteine degradation I

Source: MetaCyc pathway diagram

Processes:
1. O2 + cys => 3-sulfinoalanine + H+
   catalysed by: cysteine dioxygenase (needs or is activated by Fe2+) (inhibited by EDTA, o-phenanthroline, L-homocysteine); cysteine dioxygenase
2. 2-oxoglutarate + 3-sulfinoalanine => 3-sulfinopyruvate + glu
   catalysed by: aspartate transaminase [multifunctional]; aspartate aminotransferase 1
3. H2O + 3-sulfinopyruvate => pyruvate + sulfite + H+

Identifier: CYSTEINE-DEG-PWY
